SIGLEC7: innate immunity interactions
Curated in InnateDB. Organism: Homo sapiens.

PTPN11 interacts with SIGLEC7 (physical association). pull down, epithelial cell, embryonic kidney cell line, PMID 17138568
PTPN6 interacts with SIGLEC7 (physical association). anti bait coimmunoprecipitation, T cell, T-lymphocyte cell line, PMID 15292262; anti bait coimmunoprecipitation, natural killer cell, peripheral blood mononuclear cell, PMID 10499918
SIGLEC7 interacts with SH2D1A (physical association). peptide array, PMID 19150402
SIGLEC7 interacts with SOCS3 (physical association). pull down, epithelial cell, embryonic kidney cell line, PMID 17138568; affinity chromatography technology, PMID 17138568